A human disease entry

Genes
* IFNG (protection) (interferon gamma)
* IFNGR1 (susceptibility/protection) (interferon gamma receptor 1)
* IFNGR2 (interferon gamma receptor 2)
* HLA-DRB1 (susceptibility) (major histocompatibility complex, class II, DR beta 1)
* HLA-DQB1 (susceptibility) (major histocompatibility complex, class II, DQ beta 1)
* SLC11A1 (susceptibility) (solute carrier family 11 member 1)
* VDR (susceptibility) (vitamin D receptor)
* MBL2 (protection) (mannose binding lectin 2)
* CCL2 (susceptibility) (C-C motif chemokine ligand 2)
* CD209 (susceptibility) (CD209 molecule)
* CISH (susceptibility) (cytokine inducible SH2 containing protein)
* IRGM (protection) (immunity related GTPase M)
* SP110 (susceptibility) (SP110 nuclear body protein)
* TIRAP (protection) (TIR domain containing adaptor protein)
* TLR2 (susceptibility) (toll like receptor 2)

Pathogens
* Mycobacterium tuberculosis
* Mycobacterium canettii

Pathways
* Toll-like receptor signaling pathway (hsa04620)
* IGSF CAM signaling (hsa04517)

Networks
* TLR signaling (nt06517)
* IgSF CAM signaling (nt06546)
* Lysosome (nt06551)

Drugs
* Triamcinolone acetonide
* Dexamethasone
* Dexamethasone sodium phosphate
* Hydrocortisone
* Hydrocortisone sodium succinate
* Prednisolone
* Prednisolone sodium phosphate
* Streptomycin sulfate
* Prednisone
* Methylprednisolone
* Methylprednisolone acetate
* Cortisone acetate
* Aminosalicylic acid
* Cycloserine
* Rifampin
* Rifapentine
* Capreomycin sulfate
* Isoniazid
* Rifampin and isoniazid
* Ethionamide
* Pyrazinamide
* Ethambutol hydrochloride
* Rifampin, isoniazid and pyrazinamide
* BCG vaccine

The disease described above: Tuberculosis
KEGG disease H00342
Category: Bacterial infectious disease

Tuberculosis is an infectious disease caused by strains of mycobacteria, mainly Mycobacterium tuberculosis, resulting in an estimated two million deaths each year worldwide, more than from any other single bacterial pathogen. Inhalation is the predominant pathway of infection, making pulmonary tuberculosis the most common form of tuberculosis. Tuberculosis may arise either from a recent infection with M. tuberculosis, or from the reactivation of dormant bacilli, years or decades after initial infection. Extrapulmonary tuberculosis mainly results from reactivation of a tuberculous focus after hematogenous dissemination or lymphogenous spread from a primary, usually pulmonary focus.

Disease pathway maps
* Tuberculosis (hsa05152)

Subgroups
* Multi-drug-resistant tuberculosis

Classification
* Human diseases in ICD-11 classification > 01 Certain infectious or parasitic diseases > Mycobacterial diseases > Tuberculosis > 1B10  Tuberculosis of the respiratory system
* Human diseases in ICD-11 classification > 01 Certain infectious or parasitic diseases > Mycobacterial diseases > Tuberculosis > 1B11  Tuberculosis of the nervous system
* Human diseases in ICD-11 classification > 01 Certain infectious or parasitic diseases > Mycobacterial diseases > Tuberculosis > 1B12  Tuberculosis of other systems or organs
* Pathway-based classification of diseases > Cellular processes > nt06546  IgSF CAM signaling
* Pathway-based classification of diseases > Cellular processes > nt06551  Lysosome
* Pathway-based classification of diseases > Immune system > nt06517  TLR signaling
* Genome-based classification of infectious diseases > Bacterial infections > Infections caused by actinobacteria
* Infectious diseases by law in Japan [br08406.html]
* Specified pathogens by law in Japan [br08416.html]

Cross-references
* ICD-11: 1B10 1B11 1B12
* MeSH: D014376
* MedlinePlus: 000077
* OMIM: 607948

References
* Moller M and Hoal EG. Current findings, challenges and novel approaches in human genetic susceptibility to tuberculosis. Tuberculosis (Edinb) 90:71-83 (2010) doi:10.1016/j.tube.2010.02.002
* De Backer AI et al. Tuberculosis: epidemiology, manifestations, and the value of medical imaging in diagnosis. JBR-BTR 89:243-50 (2006)
* Lawn SD and Zumla AI. Tuberculosis. Lancet 378:57-72 (2011) doi:10.1016/S0140-6736(10)62173-3
* Cooke GS et al. Polymorphism within the interferon-gamma/receptor complex is associated with pulmonary tuberculosis. Am J Respir Crit Care Med 174:339-43 (2006) PMID:16690980 [IFNG IFNGR1 IFNGR2]
* Wu F et al. NRAMP1, VDR, HLA-DRB1, and HLA-DQB1 gene polymorphisms in susceptibility to tuberculosis among the Chinese Kazakh population: a case-control study. Biomed Res Int 2013:484535 (2013) PMID:24024195 [SLC11A1 VDR HLA-DRB1 HLA-DQB1]
* Malik S et al. Alleles of the NRAMP1 gene are risk factors for pediatric tuberculosis disease. Proc Natl Acad Sci U S A 102:12183-8 (2005) PMID:16103355 [SLC11A1]
* Maruthai K et al. Methylation Status of VDR Gene and its Association with Vitamin D Status and VDR Gene Expression in Pediatric Tuberculosis Disease. Immunol Invest 51:73-87 (2022) PMID:32847384 [VDR]
* Taheri M et al. Association Study of MBL2 Gene Polymorphisms and Risk of Tuberculosis in Southeast of Iran. Prague Med Rep 121:236-243 (2020) PMID:33270011 [MBL2]
* Hasan Z et al. CCL2 responses to Mycobacterium tuberculosis are associated with disease severity in tuberculosis. PLoS One 4:e8459 (2009) PMID:20041183 [CCL2]
* Barreiro LB et al. Promoter variation in the DC-SIGN-encoding gene CD209 is associated with tuberculosis. PLoS Med 3:e20 (2006) PMID:16379498 [CD209]
* Queval CJ et al. Mycobacterium tuberculosis Controls Phagosomal Acidification by Targeting CISH-Mediated Signaling. Cell Rep 20:3188-3198 (2017) PMID:28954234 [CISH]
* Intemann CD et al. Autophagy gene variant IRGM -261T contributes to protection from tuberculosis caused by Mycobacterium tuberculosis but not by M. africanum strains. PLoS Pathog 5:e1000577 (2009) PMID:19750224 [IRGM]
* Szeszko JS et al. Resequencing and association analysis of the SP110 gene in adult pulmonary tuberculosis. Hum Genet 121:155-60 (2007) PMID:17149599 [SP110]
* Nejentsev S et al. Analysis of association of the TIRAP (MAL) S180L variant and tuberculosis in three populations. Nat Genet 40:261-2; author reply 262-3 (2008) PMID:18305471 [TIRAP]
* Ogus AC et al. The Arg753GLn polymorphism of the human toll-like receptor 2 gene in tuberculosis disease. Eur Respir J 23:219-23 (2004) PMID:14979495 [TLR2]
